cytochrome-c peroxidase (di-heme type) (EC 1.11.1.5): catalytic mechanism

Cytochrome c peroxidase (CCP) catalyses the reduction of hydrogen peroxide to water, an important step in the cellular detoxification process. Two cytochrome c molecules serve as the electron donors. Di-heme CCPs are found in bacteria including Pseudomonas aeruginosa, Paracoccus denitrificans and Pseudomonas nautica. The overall reaction is: 2 cyt c (Fe2+) + H2O2 -> 2 cyt c (Fe3+) + 2 H2O. The enzyme has two heme cofactors, referred to as high and low potential hemes (HP heme and LP heme), located in the C and N terminal domains respectively. The enzyme requires Ca2+ for activation; calcium causes structural changes and removal of a heme ligand, allowing peroxide approach.
Reference protein: P83787
Reaction: 2 iron(2+) (CHEBI:29033) + 2 hydron (CHEBI:15378) + hydrogen peroxide (CHEBI:16240) => 2 water (CHEBI:15377) + 2 iron(3+) (CHEBI:29034)

Catalytic residues:
- Glu114 (Glu114 in PDB 1nml chain A, CATH 1.10.760.10): proton shuttle (general acid/base)

Mechanism proposal 1 (rating 3 of 3): The mechanism is not yet clearly understood, but a mechanism using a oxo-ferryl intermediate is consistent with spectroscopic, mutagenic and structural evidence. LP heme is the peroxidatic heme, and HP heme is the route of electron transfer from the cytochromes to the LP heme. Trp 94 is likely to function as an electron transfer residue, connecting the propionate groups of the two heme cofactors. The most supported model for the redox mechanism is: The inactive form of the enzyme has no calcium, HP heme with Fe(III) in high / low spin equilibrium, and LP heme with low spin Fe(III). Calcium binds; cytochrome c delivers an electron to HP heme which becomes low spin with Fe(II). The enzyme is now activated. Hydrogen peroxide binds to LP heme. Glu 114 acts as an acid/base catalyst to transfer one of the protons of H2O2 to the other oxygen atom, thus encouraging O-O bond cleavage and loss of water. An LP heme Fe(IV)=O oxo-ferryl species is formed. HP heme is oxidised to Fe(III). A second cytochrome c delivers an electron to LP heme (via HP heme and Trp 94); along with two protons (method of proton delivery not known), this reduces the Fe(IV)=O into Fe(III) and water. A third cytochrome c delivers an electron to HP heme, reducing its Fe(III) into Fe(II). The enzyme is now back in the active mixed valence form.
Step 1. 
References: Crystal structure of cytochrome c peroxidase compound I (PMID:3036202); X-ray structures of recombinant yeast cytochrome c peroxidase and three heme-cleft mutants prepared by site-directed mutagenesis (PMID:2169873); Crystal structure of horseradish peroxidase C at 2.15 Å resolution (PMID:9406554); Structural Basis for the Mechanism of Ca2+ Activation of the Di-Heme Cytochrome c Peroxidase from Pseudomonas nautica 617 (PMID:15274917); Structural and Mutagenesis Studies on the Cytochrome c Peroxidase from Rhodobacter capsulatus Provide New Insights into Structure-Function Relationships of Bacterial Di-heme Peroxidases (PMID:16314410); Multi-heme proteins: nature's electronic multi-purpose tool. (PMID:23558243)
